Ankrah2018 - The cost of metabolic interactions in symbioses between insects and bacteria with reduced genomes spittlebug symbiosis (BioModels MODEL1806250003): Reactions with no subsystem (part 4 of 5)
Organism: Philaenus spumarius
862 reactions.

463. glutamine-fructose-6-phosphate transaminase (SOD_GF6PTA)
   L-Glutamine + D-Fructose 6-phosphate → L-Glutamate + D-Glucosamine 6-phosphate  (sodalis)

464. phosphoglucosamine mutase (SOD_PGAMT)
   D-Glucosamine 6-phosphate ⇌ D-Glucosamine 1-phosphate  (sodalis)

465. Sedoheptulose 1,7-bisphosphate D-glyceraldehyde-3-phosphate-lyase (SOD_FBA3)
   Sedoheptulose 1,7-bisphosphate ⇌ D-Erythrose 4-phosphate + Dihydroxyacetone phosphate  (sodalis)

466. glycerol-3-phosphate dehydrogenase (NADP) (SOD_G3PD2i)
   H+ + NADPH + Dihydroxyacetone phosphate ⇌ NADP+ + Glycerol 3-phosphate  (sodalis)

467. phosphofructokinase (s7p) (SOD_PFK_3)
   ATP + Sedoheptulose 7-phosphate → H+ + ADP + Sedoheptulose 1,7-bisphosphate  (sodalis)

468. sedoheptulose 7-phosphate isomerase (SOD_S7PI)
   Sedoheptulose 7-phosphate → D-Glycero-D-manno-heptose 7-phosphate  (sodalis)

469. D-glycero-D-manno-heptose 7-phosphate kinase (SOD_GMHEPK)
   ATP + D-Glycero-D-manno-heptose 7-phosphate → H+ + ADP + D-Glycero-D-manno-heptose 1,7-bisphosphate  (sodalis)

470. D-glycero-D-manno-heptose 1,7-bisphosphate phosphatase (SOD_GMHEPPA)
   H2O + D-Glycero-D-manno-heptose 1,7-bisphosphate → Phosphate + D-Glycero-D-manno-heptose 1-phosphate  (sodalis)

471. D-glycero-D-manno-hepose 1-phosphate adenyltransferase (SOD_GMHEPAT)
   H+ + ATP + D-Glycero-D-manno-heptose 1-phosphate → Diphosphate + ADP-D-glycero-D-manno-heptose  (sodalis)

472. ADP-D-glycero-D-manno-heptose epimerase (SOD_AGMHE)
   ADP-D-glycero-D-manno-heptose → ADP-L-glycero-D-manno-heptose  (sodalis)

473. tryptophan synthase (indole) (SOD_TRPS2)
   L-Serine + Indole → H2O + L-Tryptophan  (sodalis)

474. tryptophan synthase (indoleglycerol phosphate) (SOD_TRPS1)
   L-Serine + C'-(3-Indolyl)-glycerol 3-phosphate → H2O + Glyceraldehyde 3-phosphate + L-Tryptophan  (sodalis)

475. nicotinic acid mononucleotide pyrophosphorylase (SOD_NAMNPP)
   H2O + ATP + 5-Phospho-alpha-D-ribose 1-diphosphate + Nicotinate → Diphosphate + ADP + Phosphate + Nicotinate D-ribonucleotide  (sodalis)

476. nicotinate-nucleotide adenylyltransferase (SOD_NNAT)
   H+ + ATP + Nicotinate D-ribonucleotide ⇌ Diphosphate + Deamino-NAD+  (sodalis)

477. NAD synthase (nh3) (SOD_NADS1)
   Ammonium + ATP + Deamino-NAD+ → H+ + NAD+ + AMP + Diphosphate  (sodalis)

478. orotate phosphoribosyltransferase (SOD_ORPT)
   5-Phospho-alpha-D-ribose 1-diphosphate + Orotate ⇌ Diphosphate + Orotidine 5'-phosphate  (sodalis)

479. orotidine-5'-phosphate decarboxylase (SOD_OMPDC)
   H+ + Orotidine 5'-phosphate → CO2 + UMP  (sodalis)

480. glutamine phosphoribosyldiphosphate amidotransferase (SOD_GLUPRT)
   H2O + L-Glutamine + 5-Phospho-alpha-D-ribose 1-diphosphate → L-Glutamate + Diphosphate + 5-Phospho-beta-D-ribosylamine  (sodalis)

481. guanine phosphoribosyltransferase (SOD_GUAPRT)
   5-Phospho-alpha-D-ribose 1-diphosphate + Guanine → Diphosphate + GMP  (sodalis)

482. guanylate kinase (GMP:ATP) (SOD_GK1)
   ATP + GMP → ADP + GDP  (sodalis)

483. 5'-nucleotidase (GMP) (SOD_NTD9)
   H2O + GMP → Phosphate + Guanosine  (sodalis)

484. purine-nucleoside phosphorylase (Guanosine) (SOD_PUNP3)
   Phosphate + Guanosine ⇌ alpha-D-Ribose 1-phosphate + Guanine  (sodalis)

485. purine-nucleoside phosphorylase (Inosine) (SOD_PUNP5)
   Phosphate + Inosine ⇌ alpha-D-Ribose 1-phosphate + Hypoxanthine  (sodalis)

486. hypoxanthine phosphoribosyltransferase (Hypoxanthine) (SOD_HXPRT)
   5-Phospho-alpha-D-ribose 1-diphosphate + Hypoxanthine → Diphosphate + IMP  (sodalis)

487. adenylosuccinate synthase (SOD_ADSS)
   L-Aspartate + GTP + IMP → 2 H+ + Phosphate + GDP + N6-(1,2-Dicarboxyethyl)-AMP  (sodalis)

488. adenylsuccinate lyase (SOD_ADSL1)
   N6-(1,2-Dicarboxyethyl)-AMP → AMP + Fumarate  (sodalis)

489. 5'-nucleotidase (IMP) (SOD_NTD11)
   H2O + IMP → Phosphate + Inosine  (sodalis)

490. ribose-5-phosphate isomerase (SOD_RPI)
   D-Ribulose 5-phosphate ⇌ alpha-D-Ribose 5-phosphate  (sodalis)

491. SUF Cysteine desulfuration (SOD_SCYSDS)
   L-Cysteine + SufSE sulfur acceptor complex → L-Alanine + SufSE with bound sulfur  (sodalis)

492. D-alanine-D-alanine ligase (reversible) (SOD_ALAALAr)
   2 D-Alanine + ATP ⇌ H+ + ADP + Phosphate + D-Alanyl-D-alanine  (sodalis)

493. murein D,D-carboxypeptidase (murein5p4p) (periplasm) (SOD_MDDCP4pp)
   H2O + two linked disacharide pentapeptide and tetrapeptide murein units (uncrosslinked, middle of chain) → D-Alanine + two linked disacharide tetrapeptide murein units (uncrosslinked, middle of chain)  (sodalis)

494. murein lytic transglycosylase (murein4p4p) (periplasm) (SOD_MLTGY1pp)
   two linked disacharide tetrapeptide murein units (uncrosslinked, middle of chain) → 2 N-Acetyl-D-glucosamine(anhydrous)N-Acetylmuramyl-tetrapeptide  (sodalis)

495. N-Acetyl-D-glucosamine(anhydrous)N-Acetylmuramyl-tetrapeptide amidase (periplasm) (SOD_AGM4PApp)
   H2O + N-Acetyl-D-glucosamine(anhydrous)N-Acetylmuramyl-tetrapeptide → L-alanine-D-glutamate-meso-2,6-diaminoheptanedioate-D-alanine + N-Acetyl-D-glucosamine(anhydrous)N-Acetylmuramic acid  (sodalis)

496. murein polymerizing transglycosylase 2 (three linked units) (SOD_MPTG2)
   Undecaprenyl-diphospho-N-acetylmuramoyl-(N-acetylglucosamine)-L-ala-D-glu-meso-2,6-diaminopimeloyl-D-ala-D-ala + two linked disacharide pentapeptide murein units (uncrosslinked, middle of chain) → H+ + Undecaprenyl diphosphate + three linked disacharide pentapeptide murein units (uncrosslinked, middle of chain)  (sodalis)

497. murein crosslinking transpeptidase 1A:(A2pm->D-ala) (periplasm) (SOD_MCTP2App)
   three linked disacharide pentapeptide murein units (uncrosslinked, middle of chain) → 2 D-Alanine + three disacharide linked murein units (pentapeptide crosslinked tetrapeptide (A2pm->D-ala) tetrapeptide corsslinked tetrapeptide (A2pm->D-ala)) (middle of chain)  (sodalis)

498. murein D,D-carboxypeptidase (murein5px4px4p) (periplasm) (SOD_MDDCP2pp)
   H2O + three disacharide linked murein units (pentapeptide crosslinked tetrapeptide (A2pm->D-ala) tetrapeptide corsslinked tetrapeptide (A2pm->D-ala)) (middle of chain) → D-Alanine + three disacharide linked murein units (tetrapeptide crosslinked tetrapeptide (A2pm->D-ala) & tetrapeptide corsslinked tetrapeptide (A2pm->D-ala)) (middle of chain)  (sodalis)

499. murein crosslinking transpeptidase 1A:(A2pm->D-ala) (periplasm) (SOD_MCTP1App)
   two linked disacharide pentapeptide murein units (uncrosslinked, middle of chain) → D-Alanine + two disacharide linked murein units, pentapeptide crosslinked tetrapeptide (A2pm->D-ala) (middle of chain)  (sodalis)

500. murein D,D-carboxypeptidase (murein5px4p) (periplasm) (SOD_MDDCP1pp)
   H2O + two disacharide linked murein units, pentapeptide crosslinked tetrapeptide (A2pm->D-ala) (middle of chain) → D-Alanine + two disacharide linked murein units, tetrapeptide corsslinked tetrapeptide (A2pm->D-ala) (middle of chain)  (sodalis)

501. murein D,D-endopeptidase (murein4px4p) (periplasm) (SOD_MDDEP1pp)
   H2O + two disacharide linked murein units, tetrapeptide corsslinked tetrapeptide (A2pm->D-ala) (middle of chain) → two linked disacharide tetrapeptide murein units (uncrosslinked, middle of chain)  (sodalis)

502. murein D,D-endopeptidase (murein5px4p) (periplasm) (SOD_MDDEP3pp)
   H2O + two disacharide linked murein units, pentapeptide crosslinked tetrapeptide (A2pm->D-ala) (middle of chain) → two linked disacharide pentapeptide and tetrapeptide murein units (uncrosslinked, middle of chain)  (sodalis)

503. murein crosslinking transpeptidase 1B:(A2pm->A2pm) (periplasm) (SOD_MCTP1Bpp)
   two linked disacharide pentapeptide murein units (uncrosslinked, middle of chain) → D-Alanyl-D-alanine + two disacharide linked murein units, pentapeptide corsslinked tripeptide (A2pm->A2pm) (middle of chain)  (sodalis)

504. succinyl-diaminopimelate desuccinylase (SOD_SDPDS)
   H2O + N-Succinyl-LL-2,6-diaminoheptanedioate → LL-2,6-Diaminoheptanedioate + Succinate  (sodalis)

505. diaminopimelate epimerase (SOD_DAPE)
   LL-2,6-Diaminoheptanedioate ⇌ meso-2,6-Diaminoheptanedioate  (sodalis)

506. diaminopimelate decarboxylase (SOD_DAPDC)
   H+ + meso-2,6-Diaminoheptanedioate → CO2 + L-Lysine  (sodalis)

507. asparagine synthase (glutamine-hydrolysing) (SOD_ASNS1)
   H2O + L-Aspartate + ATP + L-Glutamine → L-Glutamate + H+ + AMP + L-Asparagine + Diphosphate  (sodalis)

508. argininosuccinate synthase (SOD_ARGSS)
   L-Aspartate + ATP + L-Citrulline → H+ + AMP + Diphosphate + N(omega)-(L-Arginino)succinate  (sodalis)

509. aspartate kinase (SOD_ASPK)
   L-Aspartate + ATP ⇌ ADP + 4-Phospho-L-aspartate  (sodalis)

510. aspartate-semialdehyde dehydrogenase (SOD_ASAD)
   H+ + NADPH + 4-Phospho-L-aspartate ⇌ NADP+ + Phosphate + L-Aspartate 4-semialdehyde  (sodalis)

511. homoserine dehydrogenase (NADPH) (SOD_HSDy)
   H+ + NADPH + L-Aspartate 4-semialdehyde ⇌ NADP+ + L-Homoserine  (sodalis)

512. homoserine kinase (SOD_HSK)
   ATP + L-Homoserine → H+ + ADP + O-Phospho-L-homoserine  (sodalis)

513. threonine synthase (SOD_THRS)
   H2O + O-Phospho-L-homoserine → Phosphate + L-Threonine  (sodalis)

514. Threonine aldolase (SOD_THRAi)
   L-Threonine → Glycine + Acetaldehyde  (sodalis)

515. aspartate carbamoyltransferase (SOD_ASPCT)
   L-Aspartate + Carbamoyl phosphate → H+ + Phosphate + N-Carbamoyl-L-aspartate  (sodalis)

516. dihydroorotase (SOD_DHORTS)
   H+ + N-Carbamoyl-L-aspartate ⇌ H2O + (S)-Dihydroorotate  (sodalis)

517. dihydoorotic acid dehydrogenase (quinone8) (SOD_DHORD2)
   Ubiquinone-8 + (S)-Dihydroorotate → Ubiquinol-8 + Orotate  (sodalis)

518. phosphoserine phosphatase (L-serine) (SOD_PSP_L)
   H2O + O-Phospho-L-serine → Phosphate + L-Serine  (sodalis)

519. phosphoglycerate mutase (SOD_PGM)
   3-Phospho-D-glycerate ⇌ D-Glycerate 2-phosphate  (sodalis)

520. enolase (SOD_ENO)
   D-Glycerate 2-phosphate ⇌ H2O + Phosphoenolpyruvate  (sodalis)

521. pyruvate kinase (SOD_PYK)
   H+ + ADP + Phosphoenolpyruvate → Pyruvate + ATP  (sodalis)

522. 3-deoxy -D-manno-octulosonic -acid 8-phosphate synthase (SOD_KDOPS)
   H2O + Phosphoenolpyruvate + D-Arabinose 5-phosphate → Phosphate + 3-Deoxy-D-manno-octulosonate 8-phosphate  (sodalis)

523. 3-deoxy-manno-octulosonate-8-phosphatase (SOD_KDOPP)
   H2O + 3-Deoxy-D-manno-octulosonate 8-phosphate → Phosphate + 3-Deoxy-D-manno-2-octulosonate  (sodalis)

524. 3-deoxy-manno-octulosonate cytidylyltransferase (SOD_KDOCT2)
   CTP + 3-Deoxy-D-manno-2-octulosonate → Diphosphate + CMP-3-deoxy-D-manno-octulosonate  (sodalis)

525. S-ribosylhomocysteine cleavage enzyme (SOD_RHCCE)
   S-Ribosyl-L-homocysteine → L-Homocysteine + 4,5-dihydroxy-2,3-pentanedione  (sodalis)

526. tyrosine lyase (SOD_TYRL)
   NADPH + S-Adenosyl-L-methionine + L-Tyrosine → H+ + NADP+ + L-Methionine + 5'-Deoxyadenosine + p-Cresol + dehydroglycine  (sodalis)

527. adenosylmethionine decarboxylase (SOD_ADMDC)
   H+ + S-Adenosyl-L-methionine → CO2 + S-Adenosylmethioninamine  (sodalis)

528. spermidine synthase (SOD_SPMS)
   S-Adenosylmethioninamine + Putrescine → H+ + 5-Methylthioadenosine + Spermidine  (sodalis)

529. methylthioadenosine nucleosidase (SOD_MTAN)
   H2O + 5-Methylthioadenosine → Adenine + 5-Methylthio-D-ribose  (sodalis)

530. S-adenosylmethione:2-demthylmenaquinole methyltransferase (menaquinone 8) (SOD_AMMQLT8)
   S-Adenosyl-L-methionine + 2-Demethylmenaquinol 8 → H+ + S-Adenosyl-L-homocysteine + Menaquinol 8  (sodalis)

531. ornithine carbamoyltransferase (SOD_OCBT)
   Carbamoyl phosphate + Ornithine ⇌ H+ + Phosphate + L-Citrulline  (sodalis)

532. pyrroline-5-carboxylate reductase (SOD_P5CR)
   2 H+ + 1-Pyrroline-5-carboxylate + NADPH ⇌ L-Proline + NADP+  (sodalis)

533. 5'-nucleotidase (XMP) (SOD_NTD10)
   H2O + Xanthosine 5'-phosphate → Phosphate + Xanthosine  (sodalis)

534. methylenetetrahydrofolate dehydrogenase (NADP) (SOD_MTHFD)
   NADP+ + 5,10-Methylenetetrahydrofolate ⇌ NADPH + 5,10-Methenyltetrahydrofolate  (sodalis)

535. Tetrahydrofolate aminomethyltransferase (SOD_THFAT)
   H2O + 5,10-Methenyltetrahydrofolate → H+ + 5-Formyltetrahydrofolate  (sodalis)

536. Aminomethyltransferase (SOD_FOMETRi)
   H+ + 5-Formyltetrahydrofolate → H2O + 5,10-Methenyltetrahydrofolate  (sodalis)

537. methenyltetrahydrofolate cyclohydrolase (SOD_MTHFC)
   H2O + 5,10-Methenyltetrahydrofolate ⇌ H+ + 10-Formyltetrahydrofolate  (sodalis)

538. 5,10-methylenetetrahydrofolate reductase (NADH) (SOD_MTHFR2)
   2 H+ + NADH + 5,10-Methylenetetrahydrofolate → NAD+ + 5-Methyltetrahydrofolate  (sodalis)

539. thymidylate synthase (SOD_TMDS)
   5,10-Methylenetetrahydrofolate + dUMP → 7,8-Dihydrofolate + dTMP  (sodalis)

540. Sulfate adenyltransferase (SOD_SADT2)
   H2O + ATP + GTP + Sulfate → Diphosphate + Phosphate + Adenosine 5'-phosphosulfate + GDP  (sodalis)

541. adenylyl-sulfate kinase (SOD_ADSK)
   ATP + Adenosine 5'-phosphosulfate → H+ + ADP + 3'-Phosphoadenylyl sulfate  (sodalis)

542. phosphoadenylyl-sulfate reductase (thioredoxin) (SOD_PAPSR)
   Reduced thioredoxin + 3'-Phosphoadenylyl sulfate → 2 H+ + Oxidized thioredoxin + Adenosine 3',5'-bisphosphate + Sulfite  (sodalis)

543. sulfite reductase (NADPH2) (SOD_SULRi)
   5 H+ + 3 NADPH + Sulfite → 3 H2O + 3 NADP+ + Hydrogen sulfide  (sodalis)

544. thioredoxin reductase (NADPH) (SOD_TRDR)
   H+ + NADPH + Oxidized thioredoxin → NADP+ + Reduced thioredoxin  (sodalis)

545. L-methionine-R-sulfoxide reductase (SOD_METSOXR2)
   L-methionine-R-sulfoxide + Reduced thioredoxin → H2O + L-Methionine + Oxidized thioredoxin  (sodalis)

546. ribonucleoside-diphosphate reductase (GDP) (SOD_RNDR2)
   Reduced thioredoxin + GDP → H2O + Oxidized thioredoxin + dGDP  (sodalis)

547. nucleoside-diphosphate kinase (ATP:dGDP) (SOD_NDPK5)
   ATP + dGDP → ADP + dGTP  (sodalis)

548. Nucleoside triphosphate pyrophosphorylase (dgtp) (SOD_NTPP1)
   H2O + dGTP → H+ + Diphosphate + dGMP  (sodalis)

549. deoxyguanylate kinase (dGMP:ATP) (SOD_DGK1)
   ATP + dGMP ⇌ ADP + dGDP  (sodalis)

550. 5'-nucleotidase (dGMP) (SOD_NTD8)
   H2O + dGMP → Phosphate + Deoxyguanosine  (sodalis)

551. ribonucleoside-diphosphate reductase (ADP) (SOD_RNDR1)
   ADP + Reduced thioredoxin → H2O + Oxidized thioredoxin + dADP  (sodalis)

552. nucleoside-diphosphate kinase (ATP:dADP) (SOD_NDPK8)
   ATP + dADP ⇌ ADP + dATP  (sodalis)

553. Nucleoside triphosphate pyrophosphorylase (datp) (SOD_NTPP5)
   H2O + dATP → H+ + Diphosphate + dAMP  (sodalis)

554. 5'-nucleotidase (dAMP) (SOD_NTD6)
   H2O + dAMP → Phosphate + Deoxyadenosine  (sodalis)

555. deoxyadenylate kinase (SOD_DADK)
   ATP + dAMP ⇌ ADP + dADP  (sodalis)

556. ribonucleoside-diphosphate reductase (CDP) (SOD_RNDR3)
   Reduced thioredoxin + CDP → H2O + Oxidized thioredoxin + dCDP  (sodalis)

557. nucleoside-diphosphate kinase (ATP:dCDP) (SOD_NDPK7)
   ATP + dCDP ⇌ ADP + dCTP  (sodalis)

558. dCTP deaminase (SOD_DCTPD)
   H2O + H+ + dCTP → Ammonium + dUTP  (sodalis)

559. nucleoside-diphosphate kinase (ATP:dUDP) (SOD_NDPK6)
   ATP + dUDP ⇌ ADP + dUTP  (sodalis)

560. dUTP diphosphatase (SOD_DUTPDP)
   H2O + dUTP → H+ + Diphosphate + dUMP  (sodalis)

561. 5'-nucleotidase (dUMP) (SOD_NTD1)
   H2O + dUMP → Phosphate + Deoxyuridine  (sodalis)

562. deoxyuridine kinase (ATP:Deoxyuridine) (SOD_DURIK1)
   ATP + Deoxyuridine → H+ + ADP + dUMP  (sodalis)

563. Nucleoside triphosphate pyrophosphorylase (dctp) (SOD_NTPP3)
   H2O + dCTP → H+ + Diphosphate + dCMP  (sodalis)

564. cytidylate kinase (dCMP) (SOD_CYTK2)
   ATP + dCMP ⇌ ADP + dCDP  (sodalis)

565. 5'-nucleotidase (dCMP) (SOD_NTD3)
   H2O + dCMP → Phosphate + Deoxycytidine  (sodalis)

566. deoxycytidine deaminase (SOD_DCYTD)
   H2O + H+ + Deoxycytidine → Ammonium + Deoxyuridine  (sodalis)

567. ribonucleoside-diphosphate reductase (UDP) (SOD_RNDR4)
   Reduced thioredoxin + UDP → H2O + Oxidized thioredoxin + dUDP  (sodalis)

568. alanyl aminopeptidase (cys-gly) (SOD_AMPTASECG)
   H2O + Cys-Gly → Glycine + L-Cysteine  (sodalis)

569. GTP cyclohydrolase I (SOD_GTPCI)
   H2O + GTP → H+ + 2-Amino-4-hydroxy-6-(erythro-1,2,3-trihydroxypropyl)dihydropteridine triphosphate + Formate  (sodalis)

570. Dihydroneopterin triphosphate pyrophosphatase (SOD_DNTPPA)
   H2O + 2-Amino-4-hydroxy-6-(erythro-1,2,3-trihydroxypropyl)dihydropteridine triphosphate → H+ + Diphosphate + Dihydroneopterin monophosphate  (sodalis)

571. Dihydroneopterin monophosphate dephosphorylase (SOD_DNMPPA)
   H2O + Dihydroneopterin monophosphate → Phosphate + Dihydroneopterin  (sodalis)

572. dihydroneopterin aldolase (SOD_DHNPA)
   Dihydroneopterin ⇌ 6-hydroxymethyl dihydropterin + Glycolaldehyde  (sodalis)

573. 6-hydroxymethyl-dihydropterin pyrophosphokinase (SOD_HPPK2)
   ATP + 6-hydroxymethyl dihydropterin → H+ + AMP + 6-hydroxymethyl-dihydropterin pyrophosphate  (sodalis)

574. 6-carboxy-5,6,7,8-tetrahydropterin synthase (SOD_CPH4S)
   H2O + 2-Amino-4-hydroxy-6-(erythro-1,2,3-trihydroxypropyl)dihydropteridine triphosphate → H+ + Acetaldehyde + 6-carboxy-5,6,7,8-tetrahydropterin + Inorganic triphosphate  (sodalis)

575. inorganic triphosphatase (SOD_PPA2)
   H2O + Inorganic triphosphate → H+ + Diphosphate + Phosphate  (sodalis)

576. GTP cyclohydrolase II (25drapp) (SOD_GTPCII2)
   3 H2O + GTP → 2 H+ + Diphosphate + Formate + 2,5-Diamino-6-(ribosylamino)-4-(3H)-pyrimidinone 5'-phosphate  (sodalis)

577. diaminohydroxyphosphoribosylaminopryrimidine deaminase (25drapp) (SOD_DHPPDA2)
   H2O + H+ + 2,5-Diamino-6-(ribosylamino)-4-(3H)-pyrimidinone 5'-phosphate → Ammonium + 5-Amino-6-(5'-phosphoribosylamino)uracil  (sodalis)

578. 5-amino-6-(5-phosphoribosylamino)uracil reductase (SOD_APRAUR)
   H+ + NADPH + 5-Amino-6-(5'-phosphoribosylamino)uracil → NADP+ + 5-Amino-6-(5'-phosphoribitylamino)uracil  (sodalis)

579. pyrimidine phosphatase (SOD_PMDPHT)
   H2O + 5-Amino-6-(5'-phosphoribitylamino)uracil → Phosphate + 4-(1-D-Ribitylamino)-5-aminouracil  (sodalis)

580. 6,7-dimethyl-8-ribityllumazine synthase (SOD_RBFSb)
   4-(1-D-Ribitylamino)-5-aminouracil + 3,4-dihydroxy-2-butanone 4-phosphate → 2 H2O + Phosphate + 6,7-Dimethyl-8-(1-D-ribityl)lumazine  (sodalis)

581. riboflavin synthase (SOD_RBFSa)
   2 6,7-Dimethyl-8-(1-D-ribityl)lumazine → 4-(1-D-Ribitylamino)-5-aminouracil + Riboflavin  (sodalis)

582. riboflavin kinase (SOD_RBFK)
   ATP + Riboflavin → H+ + ADP + FMN  (sodalis)

583. FMN adenylyltransferase (SOD_FMNAT)
   H+ + ATP + FMN → FAD + Diphosphate  (sodalis)

584. FMN reductase (SOD_FMNRx2)
   H+ + NADPH + FMN → NADP+ + Reduced FMN  (sodalis)

585. flavin reductase (SOD_FLVR)
   H+ + NADPH + Riboflavin → NADP+ + Reduced riboflavin  (sodalis)

586. FAD reductase (SOD_FADRx2)
   H+ + NADPH + FAD ⇌ NADP+ + FADH2  (sodalis)

587. NAD diphosphatase (SOD_NADDP)
   H2O + NAD+ → 2 H+ + AMP + Nicotinamide D-ribonucleotide  (sodalis)

588. nicotinamide-nucleotide adenylyltransferase (SOD_NMNAT)
   H+ + ATP + Nicotinamide D-ribonucleotide → NAD+ + Diphosphate  (sodalis)

589. NAD kinase (SOD_NADK)
   NAD+ + ATP → H+ + NADP+ + ADP  (sodalis)

590. pantothenate synthase (SOD_PANTS)
   ATP + beta-Alanine + (R)-Pantoate → H+ + AMP + Diphosphate + (R)-Pantothenate  (sodalis)

591. pantothenate kinase (SOD_PNTK)
   ATP + (R)-Pantothenate → H+ + ADP + D-4'-Phosphopantothenate  (sodalis)

592. pantetheine-phosphate adenylyltransferase (SOD_PTPATi)
   H+ + ATP + Pantetheine 4'-phosphate → Diphosphate + Dephospho-CoA  (sodalis)

593. dephospho-CoA kinase (SOD_DPCOAK)
   ATP + Dephospho-CoA → H+ + ADP + CoA  (sodalis)

594. hydroxymethylpyrimidine kinase (ATP) (SOD_HMPK1)
   ATP + 4-Amino-5-hydroxymethyl-2-methylpyrimidine → H+ + ADP + 4-Amino-2-methyl-5-phosphomethylpyrimidine  (sodalis)

595. hydroxyethylthiazole kinase (SOD_HETZK)
   ATP + 4-Methyl-5-(2-hydroxyethyl)-thiazole → H+ + ADP + 4-Methyl-5-(2-phosphoethyl)-thiazole  (sodalis)

596. O-succinylbenzoate-CoA synthase (SOD_SUCBZS)
   2-Succinyl-6-hydroxy-2,4-cyclohexadiene-1-carboxylate → H2O + o-Succinylbenzoate  (sodalis)

597. o-succinylbenzoate-CoA ligase (SOD_SUCBZL)
   ATP + CoA + o-Succinylbenzoate → AMP + Diphosphate + O-Succinylbenzoyl-CoA  (sodalis)

598. 1,4-dihydroxy-2-napthoyl-CoA synthase (SOD_DHNCOAS)
   H+ + O-Succinylbenzoyl-CoA → H2O + 1,4-dihydroxy-2-napthoyl-CoA  (sodalis)

599. hexokinase (D-glucose:ATP) (SOD_HEX1)
   ATP + D-Glucose → H+ + ADP + D-Glucose 6-phosphate  (sodalis)

600. glucose-6-phosphate isomerase (SOD_PGI)
   D-Glucose 6-phosphate → D-Fructose 6-phosphate  (sodalis)

601. phosphoglucomutase (SOD_PGMT)
   D-Glucose 6-phosphate ⇌ D-Glucose 1-phosphate  (sodalis)

602. UTP-glucose-1-phosphate uridylyltransferase (irreversible) (SOD_GALUi)
   H+ + UTP + D-Glucose 1-phosphate → Diphosphate + UDPglucose  (sodalis)

603. UDPglucose 6-dehydrogenase (SOD_UDPGD)
   H2O + 2 NAD+ + UDPglucose → 3 H+ + 2 NADH + UDP-D-glucuronate  (sodalis)

604. UDP-glucuronate C-4'' decarboxylase (SOD_UDPGDC)
   NAD+ + UDP-D-glucuronate → NADH + CO2 + UDP-4-keto-pyranose  (sodalis)

605. glucosyltransferase I (LPS core synthesis) (SOD_GLCTR1)
   UDPglucose + inner core oligosaccharide lipid A (E coli) → H+ + UDP + glucosyl-inner core oligosaccharide lipid A  (sodalis)

606. galactosyltransferase I (LPS core synthesis) (SOD_GALT1)
   UDPglucose + glucosyl-inner core oligosaccharide lipid A → H+ + UDP + galactosyl-glucosyl-inner core oligosaccharide lipid A  (sodalis)

607. 6-phosphogluconolactonase (SOD_PGL)
   H2O + 6-phospho-D-glucono-1,5-lactone → H+ + 6-Phospho-D-gluconate  (sodalis)

608. phosphogluconate dehydrogenase (SOD_GND)
   NADP+ + 6-Phospho-D-gluconate → NADPH + CO2 + D-Ribulose 5-phosphate  (sodalis)

609. 3,4-Dihydroxy-2-butanone-4-phosphate synthase (SOD_DB4PS)
   D-Ribulose 5-phosphate → H+ + Formate + 3,4-dihydroxy-2-butanone 4-phosphate  (sodalis)

610. arabinose-5-phosphate isomerase (SOD_A5PISO)
   D-Ribulose 5-phosphate ⇌ D-Arabinose 5-phosphate  (sodalis)

611. inorganic diphosphatase (SOD_PPA)
   H2O + Diphosphate → H+ + 2 Phosphate  (sodalis)

612. nucleoside-diphosphate kinase (ATP:UDP) (SOD_NDPK2)
   ATP + UDP ⇌ ADP + UTP  (sodalis)

613. CTP synthase (glutamine) (SOD_CTPS2)
   H2O + ATP + L-Glutamine + UTP → L-Glutamate + 2 H+ + ADP + Phosphate + CTP  (sodalis)

614. nucleoside-triphosphatase (CTP) (SOD_NTP5)
   H2O + CTP → H+ + Phosphate + CDP  (sodalis)

615. cytidylate kinase (CMP) (SOD_CYTK1)
   ATP + CMP ⇌ ADP + CDP  (sodalis)

616. nucleoside-diphosphate kinase (ATP:CDP) (SOD_NDPK3)
   ATP + CDP ⇌ ADP + CTP  (sodalis)

617. Nucleoside triphosphate pyrophosphorylase (ctp) (SOD_NTPP4)
   H2O + CTP → H+ + Diphosphate + CMP  (sodalis)

618. Nucleoside triphosphate pyrophosphorylase (utp) (SOD_NTPP8)
   H2O + UTP → H+ + Diphosphate + UMP  (sodalis)

619. nucleoside-diphosphate kinase (ATP:GDP) (SOD_NDPK1)
   ATP + GDP → ADP + GTP  (sodalis)

620. adenylate kinase (SOD_ADK1)
   ATP + AMP → 2 ADP  (sodalis)

621. 5'-nucleotidase (CMP) (SOD_NTD4)
   H2O + CMP → Phosphate + Cytidine  (sodalis)

622. cytidine deaminase (SOD_CYTD)
   H2O + H+ + Cytidine → Ammonium + Uridine  (sodalis)

623. cytidine kinase (GTP) (SOD_CYTDK2)
   GTP + Cytidine → H+ + GDP + CMP  (sodalis)

624. 5'-nucleotidase (AMP) (SOD_NTD7)
   H2O + AMP → Phosphate + Adenosine  (sodalis)

625. adenosine kinase (SOD_ADNK1)
   ATP + Adenosine → H+ + AMP + ADP  (sodalis)

626. ADPribose diphosphatase (SOD_ADPRDP)
   H2O + ADPribose → 2 H+ + AMP + alpha-D-Ribose 5-phosphate  (sodalis)

627. adentylate kinase (GTP) (SOD_ADK3)
   AMP + GTP ⇌ ADP + GDP  (sodalis)

628. adentylate kinase (ITP) (SOD_ADK4)
   AMP + ITP ⇌ ADP + IDP  (sodalis)

629. GTP diphosphokinase (SOD_GTPDPK)
   ATP + GTP → H+ + AMP + Guanosine 3'-diphosphate 5'-triphosphate  (sodalis)

630. guanosine 3'-diphosphate 5'-triphosphate 3'-diphosphatase (SOD_GDPTPDP)
   H2O + Guanosine 3'-diphosphate 5'-triphosphate → Diphosphate + GTP  (sodalis)

631. GDP diphosphokinase (SOD_GDPDPK)
   ATP + GDP → H+ + AMP + Guanosine 3',5'-bis(diphosphate)  (sodalis)

632. guanosine-3',5'-bis(diphosphate) 3'-diphosphatase (SOD_PPGPPDP)
   H2O + Guanosine 3',5'-bis(diphosphate) → Diphosphate + GDP  (sodalis)

633. nucleoside-triphosphatase (ATP) (SOD_NTP1)
   H2O + ATP → H+ + ADP + Phosphate  (sodalis)

634. nucleoside-triphosphatase (ITP) (SOD_NTP10)
   H2O + ITP → H+ + Phosphate + IDP  (sodalis)

635. nucleoside-triphosphatase (GTP) (SOD_NTP3)
   H2O + GTP → H+ + Phosphate + GDP  (sodalis)

636. Nucleoside triphosphate pyrophosphorylase (gtp) (SOD_NTPP2)
   H2O + GTP → H+ + Diphosphate + GMP  (sodalis)

637. Nucleoside triphosphate pyrophosphorylase (atp) (SOD_NTPP6)
   H2O + ATP → H+ + AMP + Diphosphate  (sodalis)

638. Ap4A hydrolase (SOD_AP4AH)
   H2O + P1,P4-Bis(5'-adenosyl) tetraphosphate → 2 H+ + 2 ADP  (sodalis)

639. Ap5A hydrolase (SOD_AP5AH)
   H2O + P1,P5-Bis(5'-adenosyl) pentaphosphate → 2 H+ + ATP + ADP  (sodalis)

640. Gp4G hydrolase (SOD_GP4GH)
   H2O + P1,P4-Bis(5'-guanosyl) tetraphosphate → 2 H+ + 2 GDP  (sodalis)

641. adenylate cyclase (SOD_ADNCYC)
   ATP → Diphosphate + cAMP  (sodalis)

642. Nucleoside triphosphate pyrophosphorylase (ditp) (SOD_NTPP10)
   H2O + dITP → H+ + Diphosphate + dIMP  (sodalis)

643. 5'-nucleotidase (dIMP) (SOD_NTD12)
   H2O + dIMP → Phosphate + Deoxyinosine  (sodalis)

644. Nucleoside triphosphate pyrophosphorylase (xtp) (SOD_NTPP11)
   H2O + XTP → H+ + Diphosphate + Xanthosine 5'-phosphate  (sodalis)

645. Nucleoside triphosphate pyrophosphorylase (itp) (SOD_NTPP9)
   H2O + ITP → H+ + Diphosphate + IMP  (sodalis)

646. acyl-carrier protein synthase (SOD_ACPS1)
   CoA + apoprotein → H+ + Adenosine 3',5'-bisphosphate + acyl carrier protein  (sodalis)

647. HCO3 equilibration reaction (SOD_HCO3E)
   H2O + CO2 ⇌ H+ + Bicarbonate  (sodalis)

648. carbamoyl-phosphate synthase (glutamine-hydrolysing) (SOD_CBPS)
   H2O + 2 ATP + L-Glutamine + Bicarbonate → L-Glutamate + 2 H+ + 2 ADP + Carbamoyl phosphate + Phosphate  (sodalis)

649. superoxide dismutase (SOD_SPODM)
   2 H+ + 2 Superoxide anion → O2 + Hydrogen peroxide  (sodalis) Closed in the default model.

650. myo-inositol 1-phosphatase (SOD_MI1PP)
   H2O + 1D-myo-Inositol 1-phosphate → Phosphate + myo-Inositol  (sodalis)

651. glycerol-2-phosphate phosphatase (SOD_G2PP)
   H2O + Glycerol 2-phosphate → Phosphate + Glycerol  (sodalis)

652. Sulfate adenyltransferase (PHI_SADT2)
   H2O + GTP + Sulfate + ATP → Phosphate + Diphosphate + Adenosine 5'-phosphosulfate + GDP  (philaenus)

653. adenylyl-sulfate kinase (PHI_ADSK)
   ATP + Adenosine 5'-phosphosulfate → H+ + ADP + 3-Phosphoadenylyl sulfate  (philaenus)

654. 3'-phospho-5'-adenylyl sulfate 3'-phosphohydrolase (PHI_BPNT2)
   H2O + 3-Phosphoadenylyl sulfate → Phosphate + Adenosine 5'-phosphosulfate  (philaenus)

655. 3',5'-bisphosphate nucleotidase (PHI_BPNT)
   H2O + Adenosine 3,5-bisphosphate → Phosphate + AMP  (philaenus)

656. L-threonine deaminase (PHI_THRD_L)
   L-Threonine → Ammonium + 2-Oxobutanoate  (philaenus)

657. cystathionine g-lyase (PHI_CYSTGL)
   H2O + L-Cystathionine ⇌ Ammonium + L-Cysteine + 2-Oxobutanoate  (philaenus)

658. phosphopantothenate-cysteine ligase (ctp) (PHI_PPNCL2)
   L-Cysteine + CTP + D-4-Phosphopantothenate → H+ + Diphosphate + N-((R)-4-Phosphopantothenoyl)-L-cysteine + CMP  (philaenus)

659. phosphopantothenoylcysteine decarboxylase (PHI_PPCDC)
   H+ + N-((R)-4-Phosphopantothenoyl)-L-cysteine → CO2 + Pantetheine 4-phosphate  (philaenus)